camostat
Chlorocebus aethiops, Comparative Toxicogenomics Database, MeSH C034532

Effects on cell and tissue processes:
- [apilimod co-treated with camostat] results in decreased viral entry into host cell, in Vero Cells (PMID 34406858)
- camostat results in decreased viral entry into host cell, in Vero Cells (PMID 32142651)
